# EEF1A1
Organism: Homo sapiens

Complexes listed under this subunit:
- B8YAC7, HLA-DRA, EEF1A1 [PDB; PDB:3c5j]
- EEF1A:GTP:aa-tRNA: CHEBI:15996, CHEBI:2651, EEF1A1 [SIGNOR]
- HT_DM_Cluster304: EEF1D, EEF1A1, EEF1A2 [Compleat; PMID 22036573]
- eEF1: EEF1B2, EEF1G, EEF1D, EEF1A1, EEF1A2 [Compleat; PMID 3528160]
- HT_SC_Cluster245: EEF1A1, EEF1A2, ATG4D, ATG4A, ATG4C, ATG4B [Compleat]
- HT_DM_Cluster208: EEF1A1, EEF1A2, DRC11, NISCH [Compleat; PMID 22036573]
- HT_SC_Cluster77: EEF1B2, EEF1G, EEF1D, EEF1A1, EEF1A2, GCN1, CLPB [Compleat]